Left side:
- ursodeoxycholate: CHEBI:78604; formula C24H39O4, charge -1; SMILES C[C@H](CCC(=O)[O-])[C@H]1CC[C@H]2[C@@H]3[C@@H](O)C[C@@H]4C[C@H](O)CC[C@]4(C)[C@H]3CC[C@]12C
- 3'-phosphoadenylyl sulfate [3'-phosphonato-5'-adenylyl sulfate(4−)]: CHEBI:58339; formula C10H11N5O13P2S, charge -4; SMILES Nc1ncnc2c1ncn2[C@@H]1O[C@H](COP(=O)([O-])OS(=O)(=O)[O-])[C@@H](OP(=O)([O-])[O-])[C@H]1O
Right side:
- ursodeoxycholate 3-sulfate [ursodeoxycholate 3-sulfate(2−)]: CHEBI:234529; formula C24H38O7S, charge -2; SMILES C[C@H](CCC(=O)[O-])[C@H]1CC[C@H]2[C@@H]3[C@@H](O)C[C@@H]4C[C@H](OS(=O)(=O)[O-])CC[C@]4(C)[C@H]3CC[C@]12C
- adenosine 3',5'-bisphosphate [adenosine 3',5'-bismonophosphate(4−)]: CHEBI:58343; formula C10H11N5O10P2, charge -4; SMILES Nc1ncnc2c1ncn2[C@@H]1O[C@H](COP(=O)([O-])[O-])[C@@H](OP(=O)([O-])[O-])[C@H]1O
- H(+) [hydron]: CHEBI:15378; formula H, charge 1; SMILES [H+]
Reaction SMILES (left to right): [H][C@@]12C[C@H](O)CC[C@]1(C)[C@@]1([H])CC[C@@]3(C)[C@@]([H])(CC[C@]3([H])[C@H](C)CCC(=O)[O-])[C@]1([H])[C@@H](O)C2.NC1=NC=NC2=C1N=CN2[C@@H]1O[C@H](COP(=O)([O-])OS(=O)(=O)[O-])[C@@H](OP(=O)([O-])[O-])[C@H]1O>>[H][C@@]12C[C@H](OS(=O)(=O)[O-])CC[C@]1(C)[C@@]1([H])CC[C@@]3(C)[C@@]([H])(CC[C@]3([H])[C@H](C)CCC(=O)[O-])[C@]1([H])[C@@H](O)C2.NC1=NC=NC2=C1N=CN2[C@@H]1O[C@H](COP(=O)([O-])[O-])[C@@H](OP(=O)([O-])[O-])[C@H]1O.[H+]
Status: approved, chemically balanced.

Enzymes curated in Swiss-Prot (4 proteins, 4 organisms):
- Homo sapiens (Human): SULT2A1, Sulfotransferase 2A1 (Q06520; physiological direction left-to-right; experimental; PMID:20102295)
- Macaca fascicularis (Crab-eating macaque) (Cynomolgus monkey): SULT2A1, Sulfotransferase 2A1 (P52842; physiological direction left-to-right; by similarity)
- Mus musculus (Mouse): Sult2a1, Sulfotransferase 2A1 (P52843; physiological direction left-to-right; by similarity)
- Rattus norvegicus (Rat): Sult2a1, Sulfotransferase 2A1 (P15709; physiological direction left-to-right; by similarity)

Literature: PMID:20102295

These participants make up RHEA:85723: ursodeoxycholate + 3'-phosphoadenylyl sulfate = ursodeoxycholate 3-sulfate + adenosine 3',5'-bisphosphate + H(+)
